MNXR101011: L-alanyl-gamma-L-glutamate peptidase

Reaction: L-alanine + L-glutamate = L-alanyl-L-glutamate + H2O
Mass and charge balanced.
Compounds:
- L-alanine (MNXM1105732; chebi:57972), C3H7NO2, charge 0, SMILES C[C@H]([NH3+])C(=O)[O-]
- L-glutamate (MNXM741173; chebi:29985), C5H8NO4, charge -1, SMILES [NH3+][C@@H](CCC(=O)[O-])C(=O)[O-]
- L-alanyl-L-glutamate (MNXM4026; chebi:61396), C8H13N2O5, charge -1, SMILES C[C@H]([NH3+])C(=O)N[C@@H](CCC(=O)[O-])C(=O)[O-]
- H2O (WATER; mnx:WATER), H2O, charge 0, SMILES [H]O[H]
EC numbers: 3.4.13.18 (cytosol non-specific dipeptidase)

The same reaction in each source database:
- BiGG LALGP (L-alanyl-gamma-L-glutamate peptidase): L-Alanine + L-Glutamate = L-alanine-L-glutamate + H2O H2O
- MetaCyc RXN0-6981: L-alanyl-L-glutamate + H2O => L-alanine + L-glutamate
- Rhea 29335: L-alanyl-L-glutamate + H2O = L-alanine + L-glutamate
- ModelSEED rxn08775 (RXN0-6981.c; L-alanyl-gamma-L-glutamate peptidase): H2O + L-alanine-L-glutamate = L-Glutamate + L-Alanine
